fgf20a (ZFIN:ZDB-GENE-060110-1)
GO-CAM causal activity model. Organism: Danio rerio.

Annotated activities:
- fgf20a acts causally upstream of or within anatomical structure homeostasis [mutant phenotype: PMID 18701543]
- fgf20a acts causally upstream of or within fin regeneration [mutant phenotype: PMID 16373575]
- fgf20a acts causally upstream of or within regulation of bone remodeling [mutant phenotype: PMID 24261444]